Organism: Saccharomyces cerevisiae S288C

Components:
1. NAM7 (ATP-dependent helicase NAM7, UniProt P30771)
2. NMD2 (Nonsense-mediated mRNA decay protein 2, UniProt P38798)
3. UPF3 (Nonsense-mediated mRNA decay protein 3, UniProt P48412)

EC: 3.6.4
Evidence: physical interaction evidence used in manual assertion (ECO:0000353); intact:EBI-16420293
References: PMID 25038084

Complex: Nonsense-mediated decay complex
Complex Portal accession: CPX-1315
Also called: Surveillance complex; NMD complex; UPF1-2-3 NMD complex; Upf1p-Nmd2p-Upf3p complex; Upf1-Nmd2-Upf3 complex; nonsense-mediated mRNA decay (NMD) complex; Upf1-Upf2-Upf3 complex; nonsense-mediated mRNA decay complex

Recognizes and elicits the rapid degradation of mRNAs that prematurely terminate translation and also regulates the expression of specific genes by degrading natural mRNAs. Nonsence-mediated decay (NMD) is triggered by the messenger ribonucleoprotein (mRNP) context surrounding the translation termination event. NMD targets can be recognized as targets due to the lack of factors bound downstream from the termination codon. A ribosome terminating translation at a termination codon substantially upstream from the poly(A) tail terminates translation inefficiently. NMD may occur because the PAB1 (P04147) or other factor bound to the poly(A) tail is not in close enough proximity to the terminating ribosome to enable interaction of the PAB1 with SUP35 (P05453), which is bound to the terminating ribosome and thus establishes the correct mRNP context for a normal translation termination event. In the absence of correct translation termination, the nonsense-mediated decay complex interacts with the translation release factor ERF1-ERF3 complex (CPX-435), resulting in an aberrant translation termination event and NMD activation. NMD activation leads to the decapping of the mRNA by the decapping complex, DCP1-DCP2 (CPX-1628), followed by 5-prime to 3-prime degradation of the mRNA by the exoribonuclease XRN1 (P22147).

Gene Ontology: cytoplasmic RNA surveillance (GO:0071026); nuclear-transcribed mRNA catabolic process, 3'-5' exonucleolytic nonsense-mediated decay (GO:0070478); RNA helicase activity (GO:0003724); pre-mRNA binding (GO:0036002); ATP binding (GO:0005524); cytoplasm (GO:0005737)